Lactose in an organism that the file does not name
Subsystem of OptFlux repository model iMA871, a genome-scale metabolic model of an organism that the file does not name. It holds 2 reactions and 5 genes.

1. Beta-galactosidase (lacA), EC 3.2.1.23
   H2O_H2O + Lactose_C12H22O11 => D-Galactose_C6H12O6 + alpha-D-Glucose_C6H12O6  (extracellular)
   Genes: (g51764 or g180727) or g41910

2. Beta-galactosidase, EC 3.2.1.23
   H2O_H2O + Lactose_C12H22O11 => alpha-D-Glucose_C6H12O6 + D-Galactose_C6H12O6  (cytoplasm)
   Genes: g46429 or g177434